RHEA:56572: a beta-D-galactosyl-(1->4)-beta-D-glucosyl-(1<->1)-ceramide + UDP-alpha-D-galactose = a globoside Gb3Cer + UDP + H(+)

Left side:
- a beta-D-galactosyl-(1->4)-beta-D-glucosyl-(1<->1)-ceramide [β-D-galactosyl-(1→4)-β-D-glucosyl-(1↔1)-ceramide]: CHEBI:79208; formula C16H27NO13R2, charge 0; SMILES *C(=O)N[C@@H](CO[C@@H]1O[C@H](CO)[C@@H](O[C@@H]2O[C@H](CO)[C@H](O)[C@H](O)[C@H]2O)[C@H](O)[C@H]1O)[C@@H](*)O
- UDP-alpha-D-galactose [UDP-α-D-galactose(2−)]: CHEBI:66914; formula C15H22N2O17P2, charge -2; SMILES O=c1ccn([C@@H]2O[C@H](COP(=O)([O-])OP(=O)([O-])O[C@H]3O[C@H](CO)[C@H](O)[C@H](O)[C@H]3O)[C@@H](O)[C@H]2O)c(=O)[nH]1
Right side:
- a globoside Gb3Cer [α-D-galactosyl-(1→4)-β-D-galactosyl-(1→4)-β-D-glucosyl-(1↔1)-ceramide]: CHEBI:88154; formula C22H37NO18R2, charge 0; SMILES *C(=O)N[C@@H](CO[C@@H]1O[C@H](CO)[C@@H](O[C@@H]2O[C@H](CO)[C@H](O[C@H]3O[C@H](CO)[C@H](O)[C@H](O)[C@H]3O)[C@H](O)[C@H]2O)[C@H](O)[C@H]1O)[C@@H](*)O
- UDP [UDP(3−)]: CHEBI:58223; formula C9H11N2O12P2, charge -3; SMILES O=c1ccn([C@@H]2O[C@H](COP(=O)([O-])OP(=O)([O-])[O-])[C@@H](O)[C@H]2O)c(=O)[nH]1
- H(+) [hydron]: CHEBI:15378; formula H, charge 1; SMILES [H+]
Reaction SMILES (left to right): *C(=O)N[C@@H](CO[C@@H]1O[C@H](CO)[C@@H](O[C@@H]2O[C@H](CO)[C@H](O)[C@H](O)[C@H]2O)[C@H](O)[C@H]1O)[C@@H](*)O.O=C1C=CN([C@@H]2O[C@H](COP(=O)([O-])OP(=O)([O-])O[C@H]3O[C@H](CO)[C@H](O)[C@H](O)[C@H]3O)[C@@H](O)[C@H]2O)C(=O)N1>>*C(=O)N[C@@H](CO[C@@H]1O[C@H](CO)[C@@H](O[C@@H]2O[C@H](CO)[C@H](O[C@H]3O[C@H](CO)[C@H](O)[C@H](O)[C@H]3O)[C@H](O)[C@H]2O)[C@H](O)[C@H]1O)[C@@H](*)O.O=C1C=CN([C@@H]2O[C@H](COP(=O)([O-])OP(=O)([O-])[O-])[C@@H](O)[C@H]2O)C(=O)N1.[H+]
Status: approved, chemically balanced.
General form of 1 reaction(s):
- a beta-D-Gal-(1->4)-beta-D-Glc-(1<->1)-Cer(d18:1(4E)) + UDP-alpha-D-galactose = a globoside Gb3Cer (d18:1(4E)) + UDP + H(+) (RHEA:11924)

Enzymes curated in Swiss-Prot (1 proteins, 1 organisms):
- Homo sapiens (Human): A4GALT, Lactosylceramide 4-alpha-galactosyltransferase (Q9NPC4; physiological direction left-to-right; experimental; PMID:10748143, PMID:26773500, PMID:22965229, PMID:29572228)

Literature: PMID:10748143, PMID:26773500, PMID:3099784, PMID:10854428, PMID:10747952
